MNXR204005: reaction in the MetaNetX namespace

Reaction: compound 0041233 [side 1] = compound 0041233 [side 2]
Mass and charge balanced. Transport between compartments.
Compounds:
- compound 0041233 (MNXM503567; envipathM:650babc9-9d68-4b73-9332-11972ca26f7b/compound/8eba3908-1a81-4d3f-a07c-c9ae5e282089), C11H12N2OS, charge 0, SMILES OC1=CC=C([C@H]2CN3CCSC3=N2)C=C1

The same reaction in each source database:
- VMH 4OH_LEVOLEte: 4-Hydroxy Levamisole (M1) [cytosol] => 4-Hydroxy Levamisole (M1) [extracellular]
- VMH 4OH_LEVOLEtepp: 4-Hydroxy Levamisole (M1) [cytosol] => 4-Hydroxy Levamisole (M1) [periplasm]
- VMH 4OH_LEVOLEtex: 4-Hydroxy Levamisole (M1) [extracellular] => 4-Hydroxy Levamisole (M1) [periplasm]
